Reaction: 10 NADH (MNXM10) + 11 acetyl-CoA (MNXM1104266) + 5 FADH2 (MNXM1105762) + 20 H(+) (MNXM1) = (7Z,10Z,13Z,16Z,19Z)-docosapentaenoyl-CoA (MNXM1104511) + 5 FAD (MNXM1364149) + 10 CoA (MNXM727276) + 10 NAD(+) (MNXM8) + 10 H2O (WATER)
Mass and charge balanced.
Compounds:
- NADH (MNXM10; chebi:57945), C21H27N7O14P2, charge -2, SMILES NC(=O)C1=CN([C@@H]2O[C@H](COP(=O)([O-])OP(=O)([O-])OC[C@H]3O[C@@H](N4C=NC5=C4N=CN=C5N)[C@H](O)[C@@H]3O)[C@@H](O)[C@H]2O)C=CC1
- acetyl-CoA (MNXM1104266; chebi:57288), C23H34N7O17P3S, charge -4, SMILES CC(=O)SCCNC(=O)CCNC(=O)[C@H](O)C(C)(C)COP(=O)([O-])OP(=O)([O-])OC[C@H]1O[C@@H](N2C=NC3=C2N=CN=C3N)[C@H](O)[C@@H]1OP(=O)([O-])[O-]
- FADH2 (MNXM1105762; chebi:58307), C27H33N9O15P2, charge -2, SMILES CC1=CC2=C(C=C1C)N(C[C@H](O)[C@H](O)[C@H](O)COP(=O)([O-])OP(=O)([O-])OC[C@H]1O[C@@H](N3C=NC4=C3N=CN=C4N)[C@H](O)[C@@H]1O)C1=C(N2)C(=O)NC(=O)N1
- H(+) (MNXM1; mnx:PROTON), H, charge 1, SMILES [H+]
- (7Z,10Z,13Z,16Z,19Z)-docosapentaenoyl-CoA (MNXM1104511; chebi:73870), C43H64N7O17P3S, charge -4, SMILES CC/C=C\C/C=C\C/C=C\C/C=C\C/C=C\CCCCCC(=O)SCCNC(=O)CCNC(=O)[C@H](O)C(C)(C)COP(=O)([O-])OP(=O)([O-])OC[C@H]1O[C@@H](N2C=NC3=C2N=CN=C3N)[C@H](O)[C@@H]1OP(=O)([O-])[O-]
- FAD (MNXM1364149; chebi:57692), C27H33N9O15P2, charge 0, SMILES CC1=CC2=C(C=C1C)N(C[C@H](O)[C@H](O)[C@H](O)COP(=O)(O)OP(=O)(O)OC[C@H]1O[C@@H](N3C=NC4=C3N=CN=C4N)[C@H](O)[C@@H]1O)C1=NC(=O)NC(=O)C1=N2
- CoA (MNXM727276; chebi:57287), C21H32N7O16P3S, charge -4, SMILES CC(C)(COP(=O)([O-])OP(=O)([O-])OC[C@H]1O[C@@H](N2C=NC3=C2N=CN=C3N)[C@H](O)[C@@H]1OP(=O)([O-])[O-])[C@@H](O)C(=O)NCCC(=O)NCCS
- NAD(+) (MNXM8; chebi:57540), C21H26N7O14P2, charge -1, SMILES NC(=O)C1=CC=C[N+]([C@@H]2O[C@H](COP(=O)([O-])OP(=O)([O-])OC[C@H]3O[C@@H](N4C=NC5=C4N=CN=C5N)[C@H](O)[C@@H]3O)[C@@H](O)[C@H]2O)=C1
- H2O (WATER; mnx:WATER), H2O, charge 0, SMILES [H]O[H]

The same reaction in each source database:
- BiGG: 11 Acetyl-CoA + 5 Flavin adenine dinucleotide reduced + 10 H+ + 10 Nicotinamide adenine dinucleotide - reduced = 10 Coenzyme A + 5 Flavin adenine dinucleotide oxidized + 10 H2O H2O + 10 Nicotinamide adenine dinucleotide + Clupanodonyl CoA

Names: Enoyl Coenzyme A Hydratase

Source identifiers: BiGG HMR_3429
MetaNetX MNXR158701
